Automatic matches of the figure's words to Homo sapiens gene names (unchecked): HGF, VEGFA, TGFB1, TGFB2, EGF, ELAVL1, TGFBR2, TGFBR1, EGFR, GRB2, GAB1, FRS2, BAD, SMURF1, GSKIP, RHOA, MTOR, ETS1, CELF1, SKIL, ZEB1, STAT3, HMGA2, TWIST2, ID2, CDH2, CDH1, C2, C3

Paper: PMC5337147
Pathway figure: Post-transcriptional regulation of cytokine and growth factor signaling in cancer
